EC 2.3.1.118: N-hydroxyarylamine O-acetyltransferase (BRENDA)
Reaction: acetyl-CoA + an N-hydroxyarylamine = CoA + an N-acetoxyarylamine
Class: Transferases > Acyltransferases > Transferring groups other than aminoacyl groups
Synonyms: acetyltransferase, N-hydroxyarylamine O-, arylamine N-acetyltransferase, arylhydroxamate N,O-acetyltransferase, N-arylamine acetyltransferase, N-hydroxy-2-aminofluorene-O-acetyltransferase, N-hydroxyarylamine O-acetyltransferase, NhoA
KEGG pathways: Drug metabolism - other enzymes

Protein in Escherichia coli: studied in [Yamamura 2000, Zhang 2013]
Natural substrates and products in Escherichia coli: acetyl-CoA + o-aminobenzoic acid -> CoA + N-acetyl-o-aminobenzoic acid (o-aminobenzoic acid is intermediate in the synthesis of tryptophane in E. coli) [Yamamura 2000]
Substrates and products in Escherichia coli: acetyl-CoA + aniline -> CoA + N-acetylaniline (N-acetyltransferase activity, ping-pong bi bi mechanism) [Yamamura 2000]; acetyl-CoA + isoniazid -> CoA + N-acetyl-isoniazid (N-acetyltransferase activity, ping-pong bi bi mechanism) [Yamamura 2000]; acetyl-CoA + m-aminophenol -> CoA + N-acetyl-m-aminophenol (N-acetyltransferase activity, ping-pong bi bi mechanism) [Yamamura 2000]; acetyl-CoA + o-aminobenzoic acid -> CoA + N-acetyl-o-aminobenzoic acid (N-acetyltransferase activity, ping-pong bi bi mechanism) [Yamamura 2000]; acetyl-CoA + o-aminophenol -> CoA + N-acetyl-o-aminophenol (N-acetyltransferase activity, ping-pong bi bi mechanism) [Yamamura 2000]; acetyl-CoA + o-anisidine -> CoA + N-acetyl-o-anisidine (N-acetyltransferase activity, ping-pong bi bi mechanism) [Yamamura 2000]; acetyl-CoA + p-aminobenzoic acid -> CoA + N-acetyl-p-aminobenzoic acid (N-acetyltransferase activity, ping-pong bi bi mechanism) [Yamamura 2000]; acetyl-CoA + p-aminophenol -> CoA + N-acetyl-p-aminophenol (N-acetyltransferase activity, ping-pong bi bi mechanism) [Yamamura 2000]; acetyl-CoA + p-aminotoluene -> CoA + N-acetyl-p-aminotoluene (N-acetyltransferase activity, ping-pong bi bi mechanism) [Yamamura 2000]; acetyl-CoA + p-anisidine -> CoA + N-acetyl-p-anisidine (N-acetyltransferase activity, ping-pong bi bi mechanism) [Yamamura 2000]; acetyl-CoA + N-hydroxy-2-aminofluorene -> CoA + N-acetyloxy-2-aminofluorene [Zhang 2013]; the enzyme is deacetylated by CobB [Zhang 2013]
Inhibitors (-) in Escherichia coli: 1-naphthol [Yamamura 2000]; 2,6 dichloro-4-nitrophenol [Yamamura 2000]; 2-naphthol [Yamamura 2000]; Acetylsalicylic acid [Yamamura 2000]; Harmaline [Yamamura 2000]; harmine [Yamamura 2000]; iodoacetamide [Yamamura 2000]; inhibition by salicylic acid and N-ethylmaleimide is non competitive with acetyl-CoA and competitive with o-aminobenzoic acid [Yamamura 2000]; N-ethylmaleimide [Yamamura 2000]; salicylic acid [Yamamura 2000]
KM in Escherichia coli: 0.36 mM for p-Aminobenzoic acid [Yamamura 2000]; 0.41 mM for o-anisidine [Yamamura 2000]; 0.48 mM for o-aminobenzoic acid [Yamamura 2000]; 0.54 mM for p-Aminophenol [Yamamura 2000]; 0.55 mM for aniline [Yamamura 2000]; 0.59 mM for isoniazid [Yamamura 2000]; 0.63 mM for p-aminotoluene [Yamamura 2000]; 0.83 mM for p-anisidine [Yamamura 2000]; 1.71 mM for m-aminophenol [Yamamura 2000]; 1.94 mM for o-aminophenol [Yamamura 2000]
Specific activity in Escherichia coli: 0.06 µmol/min/mg (p-aminobenzoic acid) [Yamamura 2000]; 0.09 µmol/min/mg (aniline) [Yamamura 2000]; 0.1 µmol/min/mg (o-anisidine) [Yamamura 2000]; 0.17 µmol/min/mg (isoniazid) [Yamamura 2000]; 0.25 µmol/min/mg (p-aminotoluene) [Yamamura 2000]; 0.28 µmol/min/mg (m-aminophenol) [Yamamura 2000]; 0.3 µmol/min/mg (o-aminobenzoic acid) [Yamamura 2000]; 0.33 µmol/min/mg (p-aminophenol) [Yamamura 2000]; 0.47 µmol/min/mg (p-anisidine) [Yamamura 2000]; 0.67 µmol/min/mg (o-aminophenol) [Yamamura 2000]
Variants in Escherichia coli: G127A (mutation has no obvious effect on enzymatic activity) [Zhang 2013]; K214R (the mutant exhibits an about 25% decrease in enzyme activity compared to the wild type enzyme) [Zhang 2013]; K214R/K281R (the mutant exhibits an about 25% decrease in enzyme activity compared to the wild type enzyme) [Zhang 2013]; K281R (the mutant exhibits an about 12% decrease in enzyme activity compared to the wild type enzyme) [Zhang 2013]
Subunits in Escherichia coli: dimer (2 * 34000, SDS-PAGE and DNA sequence) [Yamamura 2000]
Molecular weight in Escherichia coli: 34000 Da (2 * 34000, SDS-PAGE and DNA sequence) [Yamamura 2000]; 60000 Da (gel filtration) [Yamamura 2000]
pH optimum in Escherichia coli: 7.4 (maximum activity) [Yamamura 2000]
Temperature optimum in Escherichia coli: 37 °C (maximum activity) [Yamamura 2000]
Storage in Escherichia coli: -20°C, 50 mM Tris-HCl, pH: 7.8, 10% glycerol, 1 month [Yamamura 2000]
Cloning in Escherichia coli: expression as a hystidine tagged fusion protein [Yamamura 2000]; expressed in Escherichia coli AD494 and BL21(DE3) cells [Zhang 2013]
Purification in Escherichia coli: nickel affinity column chromatography, SDS-PAGE [Yamamura 2000]; Ni-NTA column chromatography [Zhang 2013]
Names used in Escherichia coli: N-hydroxyarylamine O-acetyltransferase [Zhang 2013]; NhoA [Zhang 2013]

Protein in Salmonella enterica subsp. enterica serovar Typhimurium: studied in [Saito 1985, Saito 1986b, Sinclair 1998, Espinosa-Aguirre 1999, Hein 1988]; derived from strain LT2; TA 1538 [Watanabe 1992]
Natural substrates and products in Salmonella enterica subsp. enterica serovar Typhimurium: acetyl-CoA + an N-hydroxyarylamine -> CoA + an N-acetoxyarylamine (involved in mutagenic, metabolic activation of carcinogenic arylamines to form DNA-binding species) [Saito 1985, Hein 1988]; acetyl-CoA + an N-hydroxyarylamine -> CoA + an N-acetoxyarylamine (the enzyme from liver, but not from bacteria, can also catalyse acetylation of arylamines and N,O-acetylation of arylhydroxamates) [Saito 1985, Hein 1988]; acetyl-CoA + an N-hydroxyarylamine -> CoA + an N-acetoxyarylamine (unknown endogenous substrate in bacteria) [Saito 1985]
Substrates and products in Salmonella enterica subsp. enterica serovar Typhimurium: acetyl-CoA + 2-hydroxy-amino-6-methyldipyrido[1,2-a: 3',2'-d]imidazole -> CoA + N-acetoxy-amino-6-methyldipyrido[1,2-a: 3',2'-d]imidazole (N-hydroxy-2-acetylaminofluorene cannot replace acetyl-CoA) [Saito 1985]; acetyl-CoA + 3-hydroxyamino-1-methyl-pyrido[4,3-b]-indole -> CoA + N-acetoxy-amino-1-methyl-pyrido[4,3-b]-indole [Saito 1985]; acetyl-CoA + N-hydroxy-2-aminofluorene -> CoA + N-acetoxy-2-aminofluorene [Saito 1985]; butyryl-CoA + 2-hydroxy-amino-6-methyldipyrido[1,2-a: 3',2'-d]imidazole -> CoA + N-(butyryloxy)-6-methylpyrido[3',2':4,5]imidazo[1,2-a]pyridin-2-amine (11% of the activity compared to acetyl-CoA as acyl donor) [Saito 1985]; hexanoyl-CoA + 2-hydroxy-amino-6-methyldipyrido[1,2-a: 3',2'-d]imidazole -> CoA + N-hexanoyloxyamino-6-methyldipyrido[1,2-a: 3',2'-d]imidazole (1.3% of the activity compared to acetyl-CoA as acyl donor) [Saito 1985]; malonyl-CoA + 2-hydroxy-amino-6-methyldipyrido[1,2-a: 3',2'-d]imidazole -> CoA + N-malonyloxyamino-6-methyldipyrido[1,2-a: 3',2'-d]imidazole (19% of the activity compared to acetyl-CoA as acyl donor) [Saito 1985]; the N-acetoxyarylamine products form covalent adducts with cellular macromolecules, e.g. tRNA [Saito 1985]; propionyl-CoA + 2-hydroxyamino-6-methyldipyrido[1,2-a: 3',2'-d]imidazole -> CoA + N-propionyloxyamino-6-methyldipyrido[1,2-a: 3',2'-d]imidazole (89% of the activity compared to acetyl-CoA as acyl donor) [Saito 1985]; acetyl-CoA + 2-hydroxy-amino-6-methyldipyrido[1,2-a: 3',2'-d]imidazole -> CoA + N-acetoxy-amino-6-methyldipyrido[1,2-a: 3',2'-d]imidazole [Watanabe 1992, Saito 1986b, Hein 1988]; acetyl-CoA + 4-aminoveratrole -> CoA + N-acetyl-4-aminoveratrole [Sinclair 1998]; acetyl-CoA + 4-anisidine -> CoA + N-acetyl-4-anisidine [Sinclair 1998]; acetyl-CoA + 4-iodoaniline -> CoA + N-acetyl-4-iodoaniline [Sinclair 1998]
Activators (+) in Salmonella enterica subsp. enterica serovar Typhimurium: dithiothreitol [Saito 1986b]
Inhibitors (-) in Salmonella enterica subsp. enterica serovar Typhimurium: 1-Nitro-2-naphthol [Saito 1985, Saito 1986b]; 2-amino-6-methyldipyrido[1,2-a: 3',2'-d]imidazole [Saito 1985]; coenzyme A [Saito 1985]; iodoacetamide [Saito 1985]; no inhibition by 2,6-dichloro-4-nitrophenol, chloramphenicol, hydroxylamine; no inhibition by paraoxon [Saito 1985]; N-ethylmaleimide [Saito 1985]; p-chloromercuribenzoate [Saito 1985]; Pentachlorophenol [Saito 1985, Saito 1986b]; thiolactomycin [Saito 1985, Saito 1986b]
KM in Salmonella enterica subsp. enterica serovar Typhimurium: 0.0033 mM for acetyl-CoA (reaction with O-acetyl transfer to 2-hydroxyamino-6-methyldipyrido[1,2-alpha: 3',2'-d]imidazole as substrate) [Saito 1985]; 0.01 mM for acetyl-CoA (reaction with 2-hydroxy-amino-6-methyldipyrido[1,2-alpha: 3',2'-d]imidazole as substrate) [Watanabe 1992]; 0.0033 mM for acetyl-CoA (fluorometric method) [Saito 1986b]; 0.6 mM for 4-aminoveratrole [Sinclair 1998]; 1.1 mM for 4-anisidine [Sinclair 1998]; 1.3 mM for 4-iodoaniline [Sinclair 1998]
Specific activity in Salmonella enterica subsp. enterica serovar Typhimurium: 0.126 µmol/min/mg (2-hydroxyamino-6-methyldipyrido[1,2-a: 3',2'-d]imidazole as substrate) [Saito 1985]; 0.001 µmol/min/mg (N-acetylation of p-aminobenzoic acid) [Watanabe 1992]; 0.517 µmol/min/mg (N-acetylation of 2-aminofluorene) [Watanabe 1992]; 1.31 µmol/min/mg (2-hydroxyamino-6-methyldipyrido[1,2-a: 3',2'-d]imidazole as substrate) [Watanabe 1992]; 8.72 µmol/min/mg (N-acetylation of isoniazide) [Watanabe 1992]; 0.66 µmol/min/mg [Sinclair 1998]
Localisation in Salmonella enterica subsp. enterica serovar Typhimurium: cytosol [Watanabe 1992, Hein 1988]
Source tissue in Salmonella enterica subsp. enterica serovar Typhimurium: intestine [Hein 1988]; lung [Hein 1988]
Variants in Salmonella enterica subsp. enterica serovar Typhimurium: A69C (reduces enzyme activity without affecting stability and mobility on SDS-PAGE) [Watanabe 1992]; A69R (reduces enzyme activity without affecting stability and mobility on SDS-PAGE) [Watanabe 1992]
Subunits in Salmonella enterica subsp. enterica serovar Typhimurium: monomer [Watanabe 1992]
Molecular weight in Salmonella enterica subsp. enterica serovar Typhimurium: 48000 Da (gel filtration) [Saito 1985]; 32180 Da (calculated from nucleotide sequence) [Watanabe 1992]; 33570 Da (electrospray mass spectrometry) [Sinclair 1998]
pH optimum in Salmonella enterica subsp. enterica serovar Typhimurium: 7 (assay at) [Saito 1986b]
Temperature optimum in Salmonella enterica subsp. enterica serovar Typhimurium: 37 °C (assay at) [Watanabe 1992, Saito 1986b]
Thermal stability in Salmonella enterica subsp. enterica serovar Typhimurium: 18-40 °C (stable for 2 hours) [Sinclair 1998]
Storage in Salmonella enterica subsp. enterica serovar Typhimurium: -80°C, at least 3 months [Saito 1985]
Crystal structure in Salmonella enterica subsp. enterica serovar Typhimurium: sodium potassium tartrate and X-ray diffraction [Sinclair 1998]
Cloning in Salmonella enterica subsp. enterica serovar Typhimurium: cloned and expression of wild type and two mutant enzymes in Escherichia coli XL-1-Blue maxi cells, plasmid pYG122 [Watanabe 1992]; construction of 2 oat-null mutants specifically disrupted by replacing the oat gene with the chloramphenicol resistance gene using the preligation method [Espinosa-Aguirre 1999]
Purification in Salmonella enterica subsp. enterica serovar Typhimurium: partial, by ammonium sulfate precipitation, DEAE-cellulose and Sephadex-G150 column chromatography [Saito 1985]; streptomycin, ammonium sulfate precipitation, DEAE Cellulose, Sephadex G-150 chromatograpy [Saito 1985]; nucleotide sequence [Watanabe 1992]; single step immobilized metal ion chromatography [Sinclair 1998]

Protein in Homo sapiens: studied in [Hein 1995, Hein 1988]; expression of isiforms NAT1*3 and NAT2*4 in Escherichia coli [Winter 2005]; isoform NAT2 [Summerscales 2004]
Natural substrates and products in Homo sapiens: acetyl-CoA + an N-hydroxyarylamine -> CoA + an N-acetoxyarylamine (involved in mutagenic, metabolic activation of carcinogenic arylamines to form DNA-binding species) [Hein 1988]; acetyl-CoA + an N-hydroxyarylamine -> CoA + an N-acetoxyarylamine (the enzyme from liver, but not from bacteria, can also catalyse acetylation of arylamines and N,O-acetylation of arylhydroxamates) [Hein 1988]
Substrates and products in Homo sapiens: acetyl-CoA + 2-aminofluorene -> CoA + 2-acetylaminofluorene (N-acetyltransferase activity) [Hein 1995]; acetyl-CoA + N-hydroxy-2-aminofluorene -> CoA + N-acetoxy-2-aminofluorene [Hein 1995]; acetyl-CoA + N-hydroxy-4-aminobiphenyl -> CoA + N-acetoxy-4-aminobiphenyl [Hein 1995, Hein 1988]; acetyl-CoA + 2-hydroxy-amino-6-methyldipyrido[1,2-a: 3',2'-d]imidazole -> CoA + N-acetoxy-amino-6-methyldipyrido[1,2-a: 3',2'-d]imidazole [Hein 1988]; p-aminobenzoic acid + acetyl-CoA -> N-acetyl-p-aminobenzoic acid + CoA [Winter 2005]; sulfadiazine + acetyl-CoA -> N-acetyl-sulfadiazine + CoA [Winter 2005]; sulfamethazine + acetyl-CoA -> N-acetyl-sulfamethazine + CoA [Winter 2005]; acetyl-CoA + 2-aminofluorene -> CoA + N-acetyl-2-aminofluorene [Summerscales 2004]
Inhibitors (-) in Homo sapiens: paraoxon (no significant effect) [Hein 1995]
KM in Homo sapiens: 3.1 mM for Sulfadiazine (native enzyme, pH 7.5) [Winter 2005]; 5.4 mM for Sulfadiazine (recombinant isoform NAT2*4, pH 7.5) [Winter 2005]; 5.8 mM for Sulfadiazine (recombinant isoform NAT1*3, pH 7.5) [Winter 2005]; 136 mM for sulfamethazine (recombinant isoform NAT2*4, pH 7.5) [Winter 2005]; 687 mM for p-Aminobenzoic acid (recombinant isoform NAT1*3, pH 7.5) [Winter 2005]; 0.238 mM for 2-Aminofluorene (wild-type, pH 7.2, 37°C) [Summerscales 2004]; 0.298 mM for 2-Aminofluorene (mutant I238T, pH 7.2, 37°C) [Summerscales 2004]; 0.301 mM for 2-Aminofluorene (mutant N245I, pH 7.2, 37°C) [Summerscales 2004]; 0.304 mM for 2-Aminofluorene (mutant W77R, pH 7.2, 37°C) [Summerscales 2004]; 0.367 mM for 2-Aminofluorene (mutant K185N, pH 7.2, 37°C) [Summerscales 2004]; 0.857 mM for 2-Aminofluorene (mutant N172I, pH 7.2, 37°C) [Summerscales 2004]
Specific activity in Homo sapiens: radiolabel assay and Eadie-Hofstee plot [Hein 1995]; activity in different tissues might be related to carcinogenesis [Hein 1988]; 0.0008 µmol/min/mg (substrate sulfamethazine, recombinant isoform NAT2*4, pH 7.5) [Winter 2005]; 0.0029 µmol/min/mg (substrate sulfadiazine, recombinant isoform NAT2*4, pH 7.5) [Winter 2005]; 0.0064 µmol/min/mg (substrate p-aminobenzoic aicd, recombinant isoform NAT1*3, pH 7.5) [Winter 2005]; 0.0183 µmol/min/mg (substrate sulfadiazine, recombinant isoform NAT1*3, pH 7.5) [Winter 2005]
Localisation in Homo sapiens: cytosol [Hein 1988, Winter 2005]
Source tissue in Homo sapiens: colon [Hein 1995]; bladder (low level of activity) [Hein 1988]; colon (different phenotypes) [Hein 1988]; kidney [Hein 1988]; liver (different phenotypes) [Hein 1988]; liver [Winter 2005]
Variants in Homo sapiens: I238T (about 30% of wild-type activity) [Summerscales 2004]; K185N (about 40% of wild-type activity) [Summerscales 2004]; N172I (about 20% of wild-type activity) [Summerscales 2004]; N245I (enzymic activity comparable to wild-type, slight increase in Km-value) [Summerscales 2004]; W77R (about 25% of wild-type activity) [Summerscales 2004]
Molecular weight in Homo sapiens: 33500 Da (SDS PAGE) [Hein 1995]
pH optimum in Homo sapiens: 7.4 (O-acetyltransferase assay) [Hein 1995]
Temperature optimum in Homo sapiens: 37 °C (N-acetyltransferase assay) [Hein 1995]
Cloning in Homo sapiens: 16 recombinant NAT2 allozymes expressed in Escherichia coli JM105 expression system [Hein 1995]
Names used in Homo sapiens: N-arylamine acetyltransferase [Winter 2005]

Protein in Mesocricetus auratus: Syrian golden hamster [Saito 1986a]; studied in [Hein 1988]
Natural substrates and products in Mesocricetus auratus: acetyl-CoA + an N-hydroxyarylamine -> CoA + an N-acetoxyarylamine (involved in mutagenic, metabolic activation of carcinogenic arylamines to form DNA-binding species) [Saito 1986a, Hein 1988]; acetyl-CoA + an N-hydroxyarylamine -> CoA + an N-acetoxyarylamine (the enzyme from liver, but not from bacteria, can also catalyse acetylation of arylamines and N,O-acetylation of arylhydroxamates) [Saito 1986a, Hein 1988]
Substrates and products in Mesocricetus auratus: acetyl-CoA + 2-hydroxy-amino-6-methyldipyrido[1,2-a: 3',2'-d]imidazole -> CoA + N-acetoxy-amino-6-methyldipyrido[1,2-a: 3',2'-d]imidazole [Saito 1986a, Hein 1988]; acetyl-CoA + 3-hydroxyamino-1-methyl-pyrido[4,3-b]-indole -> CoA + N-acetoxy-amino-1-methyl-pyrido[4,3-b]-indole [Saito 1986a]; acetyl-CoA + N-hydroxy-2-acetylaminofluorene -> ? [Saito 1986a]; acetyl-CoA + N-hydroxy-2-aminofluorene -> CoA + N-acetoxy-2-aminofluorene [Saito 1986a]; acetyl-CoA + N-hydroxy-3,2'-dimethyl-4-aminobiphenyl -> CoA + N-acetoxy-3,2'-dimethyl-4-aminobiphenyl [Hein 1988]; acetyl-CoA + N-hydroxy-4-aminobiphenyl -> CoA + N-acetoxy-4-aminobiphenyl [Hein 1988]
Inhibitors (-) in Mesocricetus auratus: 1-Nitro-2-naphthol [Saito 1986a]; 2-Aminofluorene [Saito 1986a]; iodoacetamide [Saito 1986a]; thiolactomycin does not inhibit enzyme from Syrian golden hamster [Saito 1986a]; Pentachlorophenol [Saito 1986a]
KM in Mesocricetus auratus: 0.27 mM for N-Hydroxy-2-acetylaminofluorene [Saito 1986a]; 0.37 mM for acetyl-CoA (reaction of O-acetyl transfer to 2-hydroxyamino-6-methyldipyrido[1,2-alpha: 3',2'-d]imidazole) [Saito 1986a]
Specific activity in Mesocricetus auratus: 0.82 µmol/min/mg (2-hydroxyamino-6-methyldipyrido[1,2-a: 3',2'-d]imidazole as substrate) [Saito 1986a]; specific activities in different tissues for three hamster phenotypes [Hein 1988]; 0.00196 µmol/min/mg (kidney) [Hein 1988]; 0.0024 µmol/min/mg (intestine) [Hein 1988]; 0.0042 µmol/min/mg (lung) [Hein 1988]; 0.0058 µmol/min/mg (liver) [Hein 1988]
Localisation in Mesocricetus auratus: cytosol [Saito 1986a, Hein 1988]
Source tissue in Mesocricetus auratus: liver [Saito 1986a]; bladder (low level of activity) [Hein 1988]; intestine [Hein 1988]; kidney [Hein 1988]; liver (high polymorphism, two isozymes with different chromatographic properties and kinetic constants) [Hein 1988]; lung [Hein 1988]
Subunits in Mesocricetus auratus: monomer (1 * 33000) [Saito 1986a]
Molecular weight in Mesocricetus auratus: 33000 Da (gel filtration) [Saito 1986a, Hein 1988]
Stability in Mesocricetus auratus: glycerol 50% v/v, stabilizes during storage [Saito 1986a]
Storage in Mesocricetus auratus: -80°C, glycerol 50% v/v, stabilizes during storage [Saito 1986a]
Purification in Mesocricetus auratus: copurifies with arylamine acetyltransferase and arylhydroxamic acid N,O-acetyltransferase [Saito 1986a]; purification by ammonium sulfate followed by DEAE cellulose, gel filtration on GCL-2000 and HPKB-hydroxyapatite chromatography [Saito 1986a]; monomeric isozyme [Hein 1988]

Protein in Enterobacter sp. CZ-1: studied in [Huang 2020]
Substrates and products in Enterobacter sp. CZ-1: acetyl-CoA + 3-amino-4-hydroxyphenylarsonic acid -> CoA + N-acetyl-3-amino-4-hydroxyphenylarsonic acid [Huang 2020]; no substrates of either isoform NhoA1 or NhoA2: 4-amino-phenylarsonic acid, 2-amino-phenylarsonic acid, and 4-carbamoylamino-phenylarsonic acid [Huang 2020]
Inhibitors (-) in Enterobacter sp. CZ-1: Al3+ (moderate inhibition of isoform NhoA1) [Huang 2020]; Cr3+ (moderate inhibition of isoform NhoA1) [Huang 2020]; Fe3+ (1 mM, complete inhibition of isoform NhoA1) [Huang 2020]; N-ethylmaleimide (1 mM, 65% inhibition of isoform NhoA1, 45% inhibition of isoform NhoA2) [Huang 2020]; paraoxon (0.1 mM, 23.5% inhibition of isoform NhoA1, 14% inhibition of isoform NhoA2) [Huang 2020]; Zn2+ (moderate inhibition of both isoforms NhoA1 and NhoA2) [Huang 2020]
KM in Enterobacter sp. CZ-1: 0.151 mM for 3-amino-4-hydroxyphenylarsonic acid (isoform NhoA1, pH 7.4, 30°C) [Huang 2020]; 0.428 mM for 3-amino-4-hydroxyphenylarsonic acid (isoform NhoA2, pH 7.4, 30°C) [Huang 2020]
kcat in Enterobacter sp. CZ-1: 1.34 s-1 for 3-amino-4-hydroxyphenylarsonic acid (isoform NhoA2, pH 7.4, 30°C) [Huang 2020]; 54.5 s-1 for 3-amino-4-hydroxyphenylarsonic acid (isoform NhoA1, pH 7.4, 30°C) [Huang 2020]
Function in Enterobacter sp. CZ-1: physiological function (deletion of of isoforms NhoA1 and NhoA2 decreases 3-amino-4-hydroxyphenylarsonic acid acetylation activity by 97 and 14%, respectively, the double mutant loses the acetylation activity completely. Deletion of isoform NhoA1 increases the release of inorganic As(III) and As(V) from3 -amino-4-hydroxyphenylarsonic acid or roxarsone) [Huang 2020]
Variants in Enterobacter sp. CZ-1: C69A (mutation in isoform NhoA1, inactive) [Huang 2020]; C72A (mutation in isoform NhoA2, inactive) [Huang 2020]; R65A (mutation if isoform NhoA1, inactive) [Huang 2020]; R68A (mutation in isoform NhoA2, inactive) [Huang 2020]
Subunits in Enterobacter sp. CZ-1: dimer (2 * 29600, SDS-PAGE, isoform NhoA2) [Huang 2020]; dimer (2 * 32700, SDS-PAGE, isoform NhoA1) [Huang 2020]
Molecular weight in Enterobacter sp. CZ-1: 52500 Da (gel filtration, isoform NhoA2) [Huang 2020]; 66000 Da (gel filtration, isoform NhoA1) [Huang 2020]
Storage in Enterobacter sp. CZ-1: 4°C, elution buffer, 1 month, 89% residual activity for isoform NhoA1, 95% residual activity for isoform NhoA2, respectively [Huang 2020]
Cloning in Enterobacter sp. CZ-1: expression in Escherichia coli [Huang 2020]
Names used in Enterobacter sp. CZ-1: NhoA1 [Huang 2020]; NhoA2 [Huang 2020]

Protein in Rattus norvegicus: Sprague-Dawley strain [Saito 1986b, Land 1993]
Substrates and products in Rattus norvegicus: acetyl-CoA + 2-hydroxy-amino-6-methyldipyrido[1,2-a: 3',2'-d]imidazole -> CoA + N-acetoxy-amino-6-methyldipyrido[1,2-a: 3',2'-d]imidazole [Saito 1986b]
Inhibitors (-) in Rattus norvegicus: thiolactomycin [Saito 1986b]
Specific activity in Rattus norvegicus: 3.9 µmol/min/mg (N,O-acetyltransferase assay) [Land 1993]; 7.8 µmol/min/mg (O-acetyltransferase assay) [Land 1993]; 74 µmol/min/mg (N-acetyltransferase assay) [Land 1993]
Localisation in Rattus norvegicus: cytosol [Land 1993]
Source tissue in Rattus norvegicus: liver [Saito 1986b, Land 1993]
Molecular weight in Rattus norvegicus: 32000 Da (SDS PAGE) [Land 1993]
Purification in Rattus norvegicus: partial, using DEAE Cellulose and Sephacryl S-200 chromatography [Saito 1986b]; ammonium sulfate precipitation, ion exchange chromatography, gel filtration, immunoaffinity chromatograpy with protein A Sepharose columns [Land 1993]

Protein in Mus musculus: studied in [Hein 1988]
Natural substrates and products in Mus musculus: acetyl-CoA + an N-hydroxyarylamine -> CoA + an N-acetoxyarylamine (involved in mutagenic, metabolic activation of carcinogenic arylamines to form DNA-binding species) [Hein 1988]; acetyl-CoA + an N-hydroxyarylamine -> CoA + an N-acetoxyarylamine (the enzyme from liver, but not from bacteria, can also catalyse acetylation of arylamines and N,O-acetylation of arylhydroxamates) [Hein 1988]
Substrates and products in Mus musculus: acetyl-CoA + 2-hydroxy-amino-6-methyldipyrido[1,2-a: 3',2'-d]imidazole -> CoA + N-acetoxy-amino-6-methyldipyrido[1,2-a: 3',2'-d]imidazole [Hein 1988]
Localisation in Mus musculus: cytosol [Hein 1988]
Source tissue in Mus musculus: bladder (low level of activity) [Hein 1988]; intestine [Hein 1988]; kidney [Hein 1988]; liver [Hein 1988]; lung [Hein 1988]

Protein in Oryctolagus cuniculus: fast and slow acetylating phenotypes, may be identical with EC 2.3.1.5 [Glowinski 1980]; studied in [Hein 1988]
Substrates and products in Oryctolagus cuniculus: acetyl-CoA + N-hydroxy-2-aminofluorene -> CoA + N-acetoxy-2-aminofluorene [Glowinski 1980]
Specific activity in Oryctolagus cuniculus: 0.034 µmol/min/mg [Glowinski 1980]
Source tissue in Oryctolagus cuniculus: liver [Glowinski 1980, Hein 1988]
Subunits in Oryctolagus cuniculus: x * 33000 SDS-PAGE [Glowinski 1980]
Molecular weight in Oryctolagus cuniculus: 33000 Da (x * 33000 SDS-PAGE) [Glowinski 1980]
Purification in Oryctolagus cuniculus: copurifies and may be identical with N-acetyltransferase EC 2.3.1.5 [Glowinski 1980]

Protein in Salmonella enterica subsp. enterica serovar Typhimurium TA98: studied in [Saito 1985, Watanabe 1992, Saito 1986b, Espinosa-Aguirre 1999]
Substrates and products in Salmonella enterica subsp. enterica serovar Typhimurium TA98: acetyl-CoA + 2-hydroxy-amino-6-methyldipyrido[1,2-a: 3',2'-d]imidazole -> CoA + N-acetoxy-amino-6-methyldipyrido[1,2-a: 3',2'-d]imidazole (N-hydroxy-2-acetylaminofluorene cannot replace acetyl-CoA) [Saito 1985]; butyryl-CoA + 2-hydroxy-amino-6-methyldipyrido[1,2-a: 3',2'-d]imidazole -> CoA + N-(butyryloxy)-6-methylpyrido[3',2':4,5]imidazo[1,2-a]pyridin-2-amine (11% of the activity compared to acetyl-CoA as acyl donor) [Saito 1985]; malonyl-CoA + 2-hydroxy-amino-6-methyldipyrido[1,2-a: 3',2'-d]imidazole -> CoA + N-malonyloxyamino-6-methyldipyrido[1,2-a: 3',2'-d]imidazole (19% of the activity compared to acetyl-CoA as acyl donor) [Saito 1985]; the N-acetoxyarylamine products form covalent adducts with cellular macromolecules, e.g. tRNA [Saito 1985]; propionyl-CoA + 2-hydroxyamino-6-methyldipyrido[1,2-a: 3',2'-d]imidazole -> CoA + N-propionyloxyamino-6-methyldipyrido[1,2-a: 3',2'-d]imidazole (89% of the activity compared to acetyl-CoA as acyl donor) [Saito 1985]; acetyl-CoA + 2-hydroxy-amino-6-methyldipyrido[1,2-a: 3',2'-d]imidazole -> CoA + N-acetoxy-amino-6-methyldipyrido[1,2-a: 3',2'-d]imidazole [Watanabe 1992, Saito 1986b]

Protein in Mus musculus C57/BL6J: studied in [Hein 1988]
Natural substrates and products in Mus musculus C57/BL6J: acetyl-CoA + an N-hydroxyarylamine -> CoA + an N-acetoxyarylamine (involved in mutagenic, metabolic activation of carcinogenic arylamines to form DNA-binding species) [Hein 1988]; acetyl-CoA + an N-hydroxyarylamine -> CoA + an N-acetoxyarylamine (the enzyme from liver, but not from bacteria, can also catalyse acetylation of arylamines and N,O-acetylation of arylhydroxamates) [Hein 1988]
Substrates and products in Mus musculus C57/BL6J: acetyl-CoA + 2-hydroxy-amino-6-methyldipyrido[1,2-a: 3',2'-d]imidazole -> CoA + N-acetoxy-amino-6-methyldipyrido[1,2-a: 3',2'-d]imidazole [Hein 1988]

Protein in Salmonella enterica subsp. enterica serovar Typhimurium TA 1538: TA 1538 [Watanabe 1992]
Substrates and products in Salmonella enterica subsp. enterica serovar Typhimurium TA 1538: acetyl-CoA + 2-hydroxy-amino-6-methyldipyrido[1,2-a: 3',2'-d]imidazole -> CoA + N-acetoxy-amino-6-methyldipyrido[1,2-a: 3',2'-d]imidazole [Watanabe 1992]

Protein in Rattus norvegicus Sprague-Dawley: Sprague-Dawley strain [Saito 1986b, Land 1993]
Substrates and products in Rattus norvegicus Sprague-Dawley: acetyl-CoA + 2-hydroxy-amino-6-methyldipyrido[1,2-a: 3',2'-d]imidazole -> CoA + N-acetoxy-amino-6-methyldipyrido[1,2-a: 3',2'-d]imidazole [Saito 1986b]

Substrates and products in Escherichia coli AD494: acetyl-CoA + N-hydroxy-2-aminofluorene -> CoA + N-acetyloxy-2-aminofluorene [Zhang 2013]; the enzyme is deacetylated by CobB [Zhang 2013]

Protein in Salmonella enterica subsp. enterica serovar Typhimurium TA100: studied in [Espinosa-Aguirre 1999]

References:
[Saito 1986a] Saito, K.; Shinohara, A.; Kamataki, T.; Kato, R. N-Hydroxyarylamine O-acetyltransferase in hamster liver: identity with arylhydroxamic acid N,O-acetyltransferase and arylamine N-acetyltransferase (1986), J. Biochem., 99, 1689-1697.
[Saito 1985] Saito, K.; Shinohara, A.; Kamataki, T.; Kato, R. Metabolic activation of mutagenic N-hydroxyarylamines by O-acetyltransferase in Salmonella typhimurium TA98 (1985), Arch. Biochem. Biophys., 239, 286-295.
[Watanabe 1992] Watanabe, M.; Sofuni, T.; Nohmi, T. Involvement of Cys69 residue in the catalytic mechanism of N-hydroxyarylamine O-acetyltransferase of Salmonella typhimurium. Sequence similarity at the amino acid level suggests a common catalytic mechanism of acetyltransferase for S. typhimurium and higher organisms (1992), J. Biol. Chem., 267, 8429-8436.
[Saito 1986b] Saito, K.; Shinohara, A.; Kamataki, T.; Kato, R. A new assay for N-hydroxyarylamine O-acetyltransferase: reduction of N-hydroxyarylamines through N-acetoxyarylamines (1986), Anal. Biochem., 152, 226-231.
[Glowinski 1980] Glowinski, I.B.; Weber, W.W.; Fysh, J.M.; Vaught, J.B.; King, C.M. Evidence that arylhydroxamic acid N,O-acyltransferase and the genetically polymorphic N-acetyltransferase are properties of the same enzyme in rabbit liver (1980), J. Biol. Chem., 255, 7883-7890.
[Yamamura 2000] Yamamura, E.; Sayama, M.; Kakikawa, M.; Mori, M.; Taketo, A.; Kodaira, K. Purification and biochemical properties of an N-hydroxyarylamine O-acetyltransferase from Escherichia coli (2000), Biochim. Biophys. Acta, 1475, 10-16.
[Hein 1995] Hein, D.; Doll, M.; Rustan, T.; Ferguson, R. Metabolic activation of N-hydroxyarylamines and N-hydroxyarylamides by 16 recombinant human NAT2 allozymes: effects of 7 specific NAT2 nucleic acid substitutions (1995), Cancer Res., 55, 3531-3536.
[Sinclair 1998] Sinclair, J.; Delgoda, R.; Noble, M.; Jarmin, S.; Goh, N.; Sim, E. Purification, characterization and crystallization of an N-hydroxyarylamine O-acetyltransferase from Salmonella typhimurium (1998), Protein Expr. Purif., 12, 371-380.
[Land 1993] Land, S.; Zukowski, K.; Lee, M.; Wang, Ch.; King, Ch. Purification and characterization of a rat hepatic acetyltransferase that can metabolize aromatic amine derivatives (1993), Carcinogenesis, 14, 1441-1449.
[Espinosa-Aguirre 1999] Espinosa-Aguirre, J.; Yamada, M.; Maiso, K.; Watanabe, M.; Sofuni, T.; Nukuri, T. New O-acetyltransferase deficient ames Salmonella strains generated by specific gene disruption (1999), Mutat. Res., 439, 159-169.
[Hein 1988] Hein, D.W. Acetylator genotype and arylamine-induced carcinogenesis (1988), Biochim. Biophys. Acta, 948, 37-66.
[Winter 2005] Winter, H.R.; Unadkat, J.D. Identification of cytochrome P450 and arylamine N-acetyltransferase isoforms involved in sulfadiazine metabolism (2005), Drug Metab. Dispos., 33, 969-976.
[Summerscales 2004] Summerscales, J.E.; Josephy, P.D. Human acetyl CoA:arylamine N-acetyltransferase variants generated by random mutagenesis (2004), Mol. Pharmacol., 65, 220-226.
[Zhang 2013] Zhang, Q.F.; Gu, J.; Gong, P.; Wang, X.D.; Tu, S.; Bi, L.J.; Yu, Z.N.; Zhang, Z.P.; Cui, Z.Q.; Wei, H.P.; Tao, S.C.; Zhang, X.E.; Deng, J.Y. Reversibly acetylated lysine residues play important roles in the enzymatic activity of Escherichia coli N-hydroxyarylamine O-acetyltransferase (2013), FEBS J., 280, 1966-1979.
[Huang 2020] Huang, K.; Gao, F.; Le, X.C.; Zhao, F.J. N-Hydroxyarylamine O-acetyltransferases catalyze acetylation of 3-amino-4-hydroxyphenylarsonic acid in the 4-hydroxy-3-nitrobenzenearsonic acid transformation pathway of Enterobacter sp. strain CZ-1 (2020), Appl. Environ. Microbiol., 86, e02050 .